Organism: Mus musculus

Ligands in cell-cell communication lists:
1. Rac3 (Ras-related C3 botulinum toxin substrate 3): listed by Ding 2016
2. Retinal: listed by MEBOCOST; metabolite nuclear receptor
3. Vitamin A: listed by MEBOCOST; metabolite nuclear receptor
4. all-trans-Retinoic acid: listed by MEBOCOST; metabolite nuclear receptor; PMID 20615454
5. beta-Carotene: listed by MEBOCOST; metabolite nuclear receptor

Receptor: Rara
Protein name: Retinoic acid receptor alpha